MNXR105985: Major Facilitator(MFS)

Reaction: (S)-lactate [side 1] + acetoacetate [side 2] = (S)-lactate [side 2] + acetoacetate [side 1]
Mass and charge balanced. Transport between compartments.
Compounds:
- (S)-lactate (MNXM1371363; chebi:16651), C3H5O3, charge -1, SMILES C[C@H](O)C(=O)[O-]
- acetoacetate (MNXM729595; chebi:13705), C4H5O3, charge -1, SMILES CC(=O)CC(=O)[O-]
EC numbers: 2.A.1.13.1

The same reaction in each source database:
- BiGG r2083 (Major Facilitator(MFS)): L-Lactate [cytosol] + Acetoacetate [extracellular] = Acetoacetate [cytosol] + L-Lactate [extracellular]
- VMH r2083: Acetoacetate [cytosol] + L-lactate [extracellular] => L-lactate [cytosol] + Acetoacetate [extracellular]
